Curated chemical-gene interactions, Comparative Toxicogenomics Database
Organism: Homo sapiens

Interactions in context:
- NAT2 protein alternative form affects the acetylation of the compound (PMID 33136180)
- NAT2 protein results in increased metabolism of the compound (PMID 33136180)

Compound: 3,5-dimethylaniline (MeSH C514328)
